# 8-Amino-7-(carboxyamino)nonanoate + ATP <=> Dethiobiotin + ADP + Orthophosphate
KEGG reaction R12934

Equation:
8-Amino-7-(carboxyamino)nonanoate + ATP <=> Dethiobiotin + ADP + Orthophosphate

Compounds:
  ATP (C00002, C10H16N5O13P3)
  ADP (C00008, C10H15N5O10P2)
  Orthophosphate (C00009, H3PO4)
  Dethiobiotin (C01909, C10H18N2O3)
  8-Amino-7-(carboxyamino)nonanoate (C22458, C10H20N2O4)

Pathways:
  Biotin metabolism (map00780)
  Metabolic pathways (map01100)
  Biosynthesis of cofactors (map01240)

Modules:
  Biotin biosynthesis, BioU pathway, pimeloyl-ACP/CoA => biotin (M00950)

Enzymes:
  dethiobiotin synthase (EC 6.3.3.3)

Orthologs:
  dethiobiotin synthetase (bioD, K01935): budding yeast BIO4; E. coli bioD, bidA
  bifunctional dethiobiotin synthetase / spermidine---8-amino-7-oxononanoate transaminase (BIO3-BIO1, K19562): Arabidopsis BIO1

Comment:
  the second step of two-step reaction (see R03182, R12933+R12934)
